TLR2: pathway-derived functional interactions
Reactome functional interaction network. Organism: Homo sapiens.

- TLR2 acts on [activation, same complex, shared input] TRAF6.
- TLR2 acts on [activation] CHUK, IKBKB, IKBKG, MAP3K7, SNAP23.
- TLR2 is acted on by [activation, same complex, shared input] CD14.
- TLR2 is functionally linked, without direction, to [same complex, shared input] BGN, BTK, CD36, DEFB103A, HMGB1, HSPD1, IRAK1, IRAK2, IRAK4, LY96, MYD88, SAA2, SFTPA1, TIRAP, TLR1, TLR6, VCAN.
- TLR2 is inhibited by (-) [inhibition] IRAK3, SIGIRR, SOCS1.